One subsystem of Published model iMO1056, a genome-scale metabolic model of Pseudomonas aeruginosa PAO1: 1 reaction.
The model file names no subsystems; reactions are grouped by the subsystem or pathway that their identifiers have in BiGG, VMH, KEGG or MetaCyc, so a group may be only a fragment of its pathway.

reaction | equation | compartment | EC | gene rule | PMID
ATP maintenance requirment | ATP + H2O → ADP + H+ + Phosphate | cytosol | 3.6.1.15, 3.6.1.3, 3.6.1.5 | - | -

Subsystem: Biomass and maintenance functions